Kinetic measurements of one enzymatic reaction
Tetrahymena pyriformis: 20alpha-hydroxysteroid dehydrogenase (EC 1.1.1.149), P35430. Source: Purification and characterization of a novel dimeric 20 alpha-hydroxysteroid dehydrogenase from Tetrahymena pyriformis (PMID 8280099).
  - forward direction

Reaction: H+ + NADPH + Cortisone <-> NADP+ + 11beta,17alpha,20alpha,21-Tetrahydroxy-4-pregnene-3-one (SABIO-RK)